EC 2.5.1.59: protein geranylgeranyltransferase type I (BRENDA) (part 4 of 4)
Reaction: geranylgeranyl diphosphate + protein-cysteine = S-geranylgeranyl-protein + diphosphate

Gao, S.; Yu, R.; Zhou, X. The role of geranylgeranyltransferase I-mediated protein prenylation in the brain (2015), Mol. Neurobiol., 53, 6925-6937.
Organisms: Homo sapiens, Mus musculus, Rattus norvegicus
Cloning: recombinant expression of GST-tagged GGTIbeta subunit [Rattus norvegicus]
Names used: geranylgeranyltransferase I [Rattus norvegicus, Homo sapiens, Mus musculus]; GGTI [Rattus norvegicus, Homo sapiens, Mus musculus]

Thole, J.M.; Perroud, P.F.; Quatrano, R.S.; Running, M.P. Prenylation is required for polar cell elongation, cell adhesion, and differentiation in Physcomitrella patens (2014), Plant J., 78, 441-451.
Organisms: Physcomitrium patens
Function: malfunction (loss of enzyme activity results in colonies of round, single-celled organisms that resemble unicellular algae. Enzyme mutants fail to respond to polarized light. Ppggb mutants appear to remain in an undifferentiated state, with no sign of polarity); physiological function (protein geranylgeranyltransferase type I is not required for viability, but is required for cell adhesion, polar cell elongation, and cell differentiation)
Localisation: cytosol; protoplast
Variants: generation of several knockout lines, knockout of PGGT activity in Ppggb, phenotypes, overview
Names used: PGGT beta; Ppggb

Lu, J.; Yoshimura, K.; Goto, K.; Lee, C.; Hamura, K.; Kwon, O.; Tamanoi, F. Nanoformulation of geranylgeranyltransferase-I inhibitors for cancer therapy: liposomal encapsulation and pH-dependent delivery to cancer cells (2015), PLoS ONE, 10, e0137595.
Organisms: Homo sapiens
Protein: FNTA (P49354), PGGT1B (P53609) (FNTA (P49354): subunit alpha; PGGT1B (P53609): subunit beta)
Natural substrates and products: geranylgeranyl diphosphate + protein-cysteine -> S-geranylgeranyl-protein + diphosphate (the enzyme adds a C20 geranylgeranyl group to proteins such as RhoA, RhoC, Rap1 and Ral at the cysteine within the carboxy-terminal tetrapeptide consensus sequence CAAL (C is cysteine, A is an aliphatic amino acid, and the C-terminal residue is leucine or phenylalanine))
Substrates and products: geranylgeranyl diphosphate + protein-cysteine -> S-geranylgeranyl-protein + diphosphate
Inhibitors (-): nanoformulation of geranylgeranyltransferase-I inhibitors for cancer therapy, liposomal encapsulation and pH-dependent delivery to cancer cells, scheme of synthesis of pH-responsive liposome and the proposed intracellular drug release pathway, method, overview. Liposomal GGTI inhibits protein geranylgeranylation inside the cell and this effect is dependent on the low pH of lysosomes; nanoformulation of geranylgeranyltransferase-I inhibitors for cancer therapy, liposomal encapsulation and pH-dependent delivery to cancer cells, scheme of synthesis of pH-responsive liposome and the proposed intracellular drug release pathway, method, overview. Liposomal GGTI inhibits protein geranylgeranylation inside the cell and this effect is dependent on the low pH of lysosomes; P61A6 (derived from an allenoate-derived compound library, shows efficiency of the enzyme inhibitor to inhibit tumor growth demonstrated using human pancreatic cancer xenograft; derived from an allenoate-derived compound library, shows efficiency of the enzyme inhibitor to inhibit tumor growth demonstrated using human pancreatic cancer xenograft)
Function: malfunction (GGTase-I inhibition results in proliferation inhibition associated with G1 arrest and accumulation of cell cycle regulators such as p21CIP1/WAF1); physiological function (importance of GGTase-I in cell proliferation and cell cycle progression)
Source tissue: A-549 cell; BEAS-2B cell; bronchial epithelium cell; H-358 cell; H-596 cell; MCF-7 cell; MiaPaCa-2 cell; non-small cell lung cancer cell; pancreatic cancer cell
Names used: geranylgeranyltransferase-I; GGTase I

Sun, Q.; Xiong, K.; Yuan, Y.; Yu, J.; Yang, L.; Shen, C.; Su, C.; Lu, Y. Inhibiting fungal echinocandin resistance by small-molecule disruption of geranylgeranyltransferase type i activity (2020), Antimicrob. Agents Chemother., 64, e02046-19 .
Organisms: Candida albicans, Candida parapsilosis, Candida tropicalis, [Candida] glabrata
Protein: CDC43 (Q9Y764) (Q9Y764 i.e. beta-subunit CDC43) [Candida albicans]
Inhibitors (-): 1-[2-[(Z)-[[4-(8-chloro-10,11-dihydrodibenzo[b,f]thiepin-10-yl)piperazin-1-yl]imino]methyl]phenoxy]-N,N-dimethylmethanamine (i.e L-269289, selective chemical inhibition of GGTase I by L-269289 potentiates echinocandin activity and renders echinocandin-resistant Candida albicans responsive to treatment in vitro and in animal models for disseminated infection) [Candida albicans]; L-269289 (inhibitor L-269289 is active on its own to kill Candida glabrata, and its fungicidal activity is enhanced when combined with caspofungin) [[Candida] glabrata]; L-269289 (inhibitor L-269289 and echinocandins act in a synergistic manner for the treatment of Candida parapilosis) [Candida parapsilosis]; L-269289 (inhibitor L-269289 and echinocandins act in a synergistic manner for the treatment of Candida tropicalis) [Candida tropicalis]
Function: physiological function (deleting beta-subunit CDC43 of geranylgeranyltransferase type I confers hypersensitivity to echinocandins. The membrane localization of Rho is disrupted in the CDC43 mutant, resulting in decreased amounts of glucans in the cell wall, thereby exacerbating the cell wall stress upon caspofungin addition) [Candida albicans]; physiological function (deletion of CDC43 is lethal in Candida glabrata) [[Candida] glabrata]
Names used: CDC43 [Candida tropicalis, Candida parapsilosis, [Candida] glabrata, Candida albicans]

Ashok, S.; Hildebrandt, E.R.; Ruiz, C.S.; Hardgrove, D.S.; Coreno, D.W.; Schmidt, W.K.; Hougland, J.L. Protein farnesyltransferase catalyzes unanticipated farnesylation and geranylgeranylation of shortened target sequences (2020), Biochemistry, 59, 1149-1162 .
Organisms: Rattus norvegicus
Protein: Fnta (Q04631), Fntb (Q02293) (Q04631 i.e. alpha-subunit, Q02293 i.e. beta-subunit, cf. EC 2.5.1.58)
Substrates and products: geranylgeranyl diphosphate + dansyl-GCFT -> diphosphate + S-geranylgeranyl dansyl-GCFT; geranylgeranyl diphosphate + dansyl-GCII -> diphosphate + S-geranylgeranyl dansyl-GCII; geranylgeranyl diphosphate + dansyl-GCLL -> diphosphate + S-geranylgeranyl dansyl-GCLL; geranylgeranyl diphosphate + dansyl-GCYL -> diphosphate + S-geranylgeranyl dansyl-GCYL; enzyme prefers farnesyl diphosphate over geranylgeranyl diphosphate, but catalyzes the reactions of both substrates, i.e. reactions of EC 2.5.1.58 and EC 2.5.1.59, respectively
kcat/KM: 0.7 mM-1 s-1 for dansyl-GCII (steady state reactivity, pH 7.8, 33°C); 0.92 mM-1 s-1 for dansyl-GCYL (steady state reactivity, pH 7.8, 33°C); 1.7 mM-1 s-1 for dansyl-GCFT (steady state reactivity, pH 7.8, 33°C); 6.1 mM-1 s-1 for dansyl-GCLL (steady state reactivity, pH 7.8, 33°C)

Mansha, M.; Kumari, U.U.; Cournia, Z.; Ullah, N. Pyrazole-based potent inhibitors of GGT1 Synthesis, biological evaluation, and molecular docking studies (2016), Eur. J. Med. Chem., 124, 666-676 .
Organisms: Homo sapiens
Protein: FNTA (P49354), FNTB (P49356) (P49354 i.e. subunit alpha, P49356 i.e. subunit beta, cf. EC 2.5.1.58)
Inhibitors (-): (S)-N-(1-amino-3-(4-fluorophenyl)-1-oxopropan-2-yl)-4-((1-(3,4-dichlorophenyl)-4-(2-(methylthio)ethyl)-3-(pyridin-3-yl)-1H-pyrazol-5-yl)oxy)butanamide (potent GGT1 inhibitor, anti-proliferative efficacy against MDA-MB-231 cells has an IC50 value of 0.0076 mM); (S)-N-(1-amino-3-(4-methoxyphenyl)-1-oxopropan-2-yl)-4-((1-(3,4-dichlorophenyl)-4-(2-(methylthio)ethyl)-3-(pyridin-3-yl)-1H-pyrazol-5-yl)oxy)butanamide (potent GGT1 inhibitor); GGTI-DU40
IC50: 0.0024 mM for (S)-N-(1-amino-3-(4-fluorophenyl)-1-oxopropan-2-yl)-4-((1-(3,4-dichlorophenyl)-4-(2-(methylthio)ethyl)-3-(pyridin-3-yl)-1H-pyrazol-5-yl)oxy)butanamide (pH 7.4, 30°C); 0.0031 mM for (S)-N-(1-amino-3-(4-methoxyphenyl)-1-oxopropan-2-yl)-4-((1-(3,4-dichlorophenyl)-4-(2-(methylthio)ethyl)-3-(pyridin-3-yl)-1H-pyrazol-5-yl)oxy)butanamide (pH 7.4, 30°C)
Source tissue: MDA-MB-231 cell
Crystal structure: molecular docking of inhibitor (S)-N-(1-amino-3-(4-fluorophenyl)-1-oxopropan-2-yl)-4-((1-(3,4-dichlorophenyl)-4-(2-(methylthio)ethyl)-3-(pyridin-3-yl)-1H-pyrazol-5-yl)oxy)butanamide shows several hydrogen bonding interactions and pi-pi contacts to the binding pocket of GGT1